Organism: Escherichia coli K-12 MG1655
EC: 2.7.7.77
Location: Cytoplasm
General function: Involved in catalytic activity
Specific function: Links a guanosine 5'-phosphate to molydopterin (MPT) forming molybdopterin guanine dinucleotide (MGD)

Reactions:
tungsten bispterin cofactor + Guanosine triphosphate + Hydrogen ion => tungsten bispterin cofactor mono-guanine dinucleotide + Pyrophosphate
tungsten bispterin cofactor mono-guanine dinucleotide + Guanosine triphosphate + Hydrogen ion => tungsten bispterin cofactor guanine dinucleotide + Pyrophosphate

Pathways:
guanylyl molybdenum cofactor biosynthesis (PW002032)

Metabolites:
Bis-molybdopterin guanine dinucleotide; Guanosine triphosphate; Hydrogen ion; Molybdopterin; Molybdopterin guanine dinucleotide; Pyrophosphate

Gene Ontology:
Function: catalytic activity
Process: cellular metabolic process; coenzyme biosynthetic process; coenzyme metabolic process; cofactor metabolic process; metabolic process; Mo-molybdopterin cofactor biosynthetic process

References:
PMID 9278503, PMID 16738553, PMID 7551035, PMID 10978347, PMID 8020507, PMID 8346018, PMID 11080634

Protein: Molybdopterin-guanine dinucleotide biosynthesis protein A (mobA, b3857, UniProt P32173); also called Protein FA